HutC regulon
Burkholderia vietnamiensis G4, RegPrecise 3

Biological process: Histidine utilization
Effector: cis-Urocanic acid
Regulator family: GntR/Others
Regulator locus tag: Bcep1808_5574, Bcep1808_3731, Bcep1808_4120, Bcep1808_2246
Regulog: HutC - Burkholderia
Regulator type: Transcription factor
Regulation mode: repressor
Size: 14 genes in 3 operons
Method: comparative genomics reconstruction; positions are relative to the first gene's start codon

Regulated operons:
- COG1457 (CodB). Site: CTAGTTGTATATACAACAAT at -169 (score 5.5). Genes: COG1457 (CodB) (Bcep1808_1206): Permease, cytosine/purines, uracil, thiamine, allantoin family protein.
- hisJ2-hisQ2-hisM2-hisP2-hutH2-hutC. Sites: AAATTTGTCTAGTCATCCTG at -235 (score 4.3); ATGCTTGTATAGACAAATTC at -75 (score 5.1). Genes: hisJ2 (Bcep1808_5569): Histidine ABC transporter, histidine-binding periplasmic protein precursor HisJ (TC 3.A.1.3.1); hisQ2 (Bcep1808_5570): Histidine ABC transporter, permease protein HisQ (TC 3.A.1.3.1); hisM2 (Bcep1808_5571): Histidine ABC transporter, permease protein HisM (TC 3.A.1.3.1); hisP2 (Bcep1808_5572): Histidine ABC transporter, ATP-binding protein HisP (TC 3.A.1.3.1); hutH2 (Bcep1808_5573): Histidine ammonia-lyase (EC 4.3.1.3); hutC (Bcep1808_5574): Histidine utilization repressor, GntR family.
- hutH-hutC-hutU-hutD-hutI-hutF-hutG. Sites: CGGGTTGTCTAGACAAGTCG at -71 (score 5.3); GAACTTGTCTAGACAGGATT at -26 (score 5.6). Genes: hutH (Bcep1808_2247): Histidine ammonia-lyase (EC 4.3.1.3); hutC (Bcep1808_2246): Histidine utilization repressor, GntR family; hutU (Bcep1808_2245): Urocanate hydratase (EC 4.2.1.49); hutD (Bcep1808_2244): Conserved hypothetical protein related to histidine degradation; hutI (Bcep1808_2243): Imidazolonepropionase (EC 3.5.2.7); hutF (Bcep1808_2242): Formiminoglutamic iminohydrolase (EC 3.5.3.13); hutG (Bcep1808_2241): N-formylglutamate deformylase (EC 3.5.1.68).
